EC 3.5.4.11, pterin deaminase (SABIO-RK enzyme)
Other names: 2-amino-4-hydroxypteridine aminohydrolase; acrasinase
Class: Hydrolases > Acting on carbon-nitrogen bonds, other than peptide bonds > In cyclic amidines

Reactions measured:
- H2O + Pterin <-> NH3 + 2,4-Dihydroxypteridine
- H2O + 6-Formylpterin <-> NH3 + 2,4-Dihydroxy-6-formylpteridine
- H2O + Pterin-6-carboxylate <-> NH3 + 2,4-Dihydroxy-6-carboxypteridine
- H2O + Pterin-7-carboxylate <-> NH3 + 2,4-Dihydroxy-7-carboxypteridine
- H2O + 6-Hydroxymethylpterin <-> NH3 + 2,4-Dihydroxy-6-hydroxymethylpteridine
- H2O + Biopterin <-> NH3 + 2,4-Dihydroxy-6-(1,2-dihydroxypropyl)pteridine
- H2O + Neopterin <-> NH3 + 2,4-Dihydroxy-6-(D-erythro-1,2,3-trihydroxypropyl)pteridine
- H2O + 2-Amino-4,7-dihydroxypteridine <-> NH3 + 2,4,7-Trihydroxypteridine
- H2O + Sepiapterin <-> NH3 + Xanthopterin-B2
- H2O + Folate <-> NH3 + 2,4-Dihydroxy-6-((p-((1,3-dicarboxypropyl)carbamoyl)anilino)methyl)pteridine
- H2O + Xanthopterin <-> NH3 + 2,4,6-Trihydroxypteridine
- H2O + 2-Amino-4-hydroxy-6-hydroxymethyl-7,8-dihydropteridine <-> NH3 + 2,4-Dihydroxy-6-hydroxymethyl-7,8-dihydropteridine
- H2O + 7,8-Dihydroneopterin <-> NH3 + 2,4-Dihydroxy-6-(D-erythro-1,2,3-trihydroxypropyl)-7,8-dihydropteridine
- H2O + 7,8-Dihydrobiopterin <-> NH3 + 2,4-Dihydroxy-6-(1,2-dihydroxypropyl)-7,8-dihydropteridine
- H2O + 2-Amino-4,7-dihydroxypteridine <-> NH3 + 7-Hydroxylumazine